sebox (ZFIN:ZDB-GENE-021206-4)
Organism: Danio rerio
Type: Gene Ontology causal activity model

Annotated activities:
- sebox acts causally upstream of or within regulation of DNA-templated transcription [PMID 12397099]
- sebox acts causally upstream of or within heart morphogenesis [PMID 12397099]
- sebox acts causally upstream of or within endoderm development [PMID 12397099]